Signaling by NOTCH (SBML model, repository jeszyman/biotools) (part 5 of 6)

The Notch Signaling Pathway (NSP) is a highly conserved pathway for cell-cell communication. NSP is involved in the regulation of cellular differentiation, proliferation, and specification. For example, it is utilised by continually renewing adult tissues such as blood, skin, and gut epithelium not only to maintain stem cells in a proliferative, pluripotent, and undifferentiated state but also to direct the cellular progeny to adopt different developmental cell fates. Analogously, it is used during embryonic development to create fine-grained patterns of differentiated cells, notably during neurogenesis where the NSP controls patches such as that of the vertebrate inner ear where individual hair cells are surrounded by supporting cells.This process is known as lateral inhibition: a molecular mechanism whereby individual cells within a field are stochastically selected to adopt particular cell fates and the NSP inhibits their direct neighbours from doing the same. The NSP has been adopted by several other biological systems for binary cell fate choice. In addition, the NSP is also used during vertebrate segmentation to divide the growing embryo into regular blocks called somites which eventually form the vertebrae. The core of this process relies on regular pulses of Notch signaling generated from a molecular oscillator in the presomatic mesoderm.The Notch receptor is synthesized in the rough endoplasmic reticulum as a single polypeptide precursor. Newly synthesized Notch receptor is proteolytically cleaved in the trans-golgi network, creating a heterodimeric mature receptor comprising of non-covalently associated extracellular and transmembrane subunits. This assembly travels to the cell surface ready to interact with specific ligands. Following ligand activation and further proteolytic cleavage, an intracellular domain is released and translocates to the nucleus where it regulates gene expression.

67. ELF3 binds NOTCH3 gene promoter: p-S68-ELF3 [nucleoplasm] [nucleoplasm] + NOTCH3 gene [nucleoplasm] [nucleoplasm] => p-S68-ELF3:NOTCH3 gene [nucleoplasm] [nucleoplasm]
   ELF3, phosphorylated by PRKCI (protein kinase C iota) on serine residue S68, binds multiple ELF3-binding sites in the NOTCH3 gene promoter (Ali et al. 2016).
68. NOTCH1 gene transcription: NOTCH1 gene [nucleoplasm] [nucleoplasm] => NOTCH1 mRNA [cytosol] [cytosol]
   stimulators: NOTCH1 Coactivator Complex [nucleoplasm] [nucleoplasm], E2F1/3:DP1/2:NOTCH1 Gene [nucleoplasm] [nucleoplasm], CCND1:CREBBP:NOTCH1 Gene [nucleoplasm] [nucleoplasm]
   NOTCH1 was cloned as a chromosome 9 gene involved in translocation t(7;9)(q34;q34.3) in several T-cell acute lymphoblastic leukemia (T-ALL) patients. The gene was found to be highly homologous to the Drosophila gene Notch and was initially named TAN-1 (translocation-associated Notch homolog). Transcripts of NOTCH1 were detected in many fetal and adult human and mouse tissues, with the highest abundance in lymphoid tissues. The translocation t(7;9)(q34;q34.3) found in a small fraction of T-ALL patients puts NOTCH1 transcription under the control of the T-cell receptor-beta (TCRB) locus, which results in expression of truncated peptides that lack the extracellular ligand binding domain and are constitutively active (reviewed by Grabher et al. 2006). Activating NOTCH1 point mutations, mainly
69. MIR449 microRNAs bind 3'UTR of NOTCH1 mRNA: NOTCH1 mRNA [cytosol] [cytosol] + miR-449 RISC [cytosol] [cytosol] => NOTCH1 mRNA:miR-449 RISC [cytosol] [cytosol]
   Translation of NOTCH1 mRNA is negatively regulated by MIR449 microRNAs (MIR449A, MIR449B and MIR449C), which bind to the 3'UTR of NOTCH1. Downregulation of NOTCH1 signaling by the MIR449 cluster appears to be an evolutionarily conserved mechanism involved in regulation of vertebrate multiciliogenesis. DLL1 mRNA is also a target of the MIR449 cluster.
70. MIR150 microRNA binds 3'UTR of NOTCH3 mRNA: NOTCH3 mRNA [cytosol] [cytosol] + miR-150 RISC [cytosol] [cytosol] => NOTCH3 mRNA:miR-150 RISC [cytosol] [cytosol]
   Translation of NOTCH3 mRNA is inhibited by miR-150 microRNA which binds to the 3'UTR of NOTCH3 mRNA. miR-150 is involved in regulation of differentiation of B-cells and T-cells.
71. MIR200B/C microRNAs bind NOTCH1 mRNA: NOTCH1 mRNA [cytosol] [cytosol] + miR-200B/C RISC [cytosol] [cytosol] => NOTCH1 mRNA:miR-200B/C RISC [cytosol] [cytosol]
   Translation of NOTCH1 mRNA is inhibited by microRNAs miR-200B and miR-200C, which bind to the 3'UTR of NOTCH1 mRNA. Levels of miR-200B and miR-200C are decreased in pancreatic cancer cells with an EMT (epithelial to mesenchymal transition) phenotype, and the EMT phenotype is reversed by exogenous overexpression of miR-200B/C microRNAs, suggesting that miR-200B and mir-200C may be acting as tumor suppressors.
72. MIR206 microRNA binds 3'UTR of NOTCH3 mRNA: miR-206 RISC [cytosol] [cytosol] + NOTCH3 mRNA [cytosol] [cytosol] => NOTCH3 mRNA:miR-206 RISC [cytosol] [cytosol]
   Translation of NOTCH3 mRNA is inhibited by microRNA miR-206 which binds to the 3'UTR of NOTCH3 mRNA.
73. MIR34 microRNAs bind 3'UTR of NOTCH2 mRNA: NOTCH2 mRNA [cytosol] [cytosol] + miR-34 RISC [cytosol] [cytosol] => NOTCH2 mRNA:miR-34 RISC [cytosol] [cytosol]
   Translation of NOTCH2 mRNA is inhibited by MIR34 microRNAs (MIR34A, MIR34B and MIR34C), which bind to the 3'UTR of NOTCH2 mRNA.
74. MIR181C microRNA binds 3'UTR of NOTCH4 mRNA: NOTCH4 mRNA [cytosol] [cytosol] + miR-181C RISC [cytosol] [cytosol] => NOTCH4 mRNA:miR-181C RISC [cytosol] [cytosol]
   miR-181C microRNA inhibits translation of NOTCH4 mRNA by binding to its 3'UTR. miR181c is a candidate tumor suppressor in gastric cancer.
75. SIRT6 binds to acetylated histones at NOTCH1 and NOTCH4 gene promoters: 2 SIRT6 [nucleoplasm] [nucleoplasm] + 2 Nucleosome (H3K9ac) [nucleoplasm] [nucleoplasm] + NOTCH1 gene,NOTCH4 gene [nucleoplasm] [nucleoplasm] => SIRT6:Nucleosome(H3K9ac):NOTCH1,NOTCH4 gene [nucleoplasm] [nucleoplasm]
   Based on studies in mice, histone deacetylase SIRT6 binds to histone H3 acetylated on lysine residue 10 (H3K9Ac epigenetic mark) at promoters of NOTCH1 and NOTCH4 genes (Liu et al. 2017).
76. MIR302A microRNA binds 3'UTR of NOTCH4 mRNA: NOTCH4 mRNA [cytosol] [cytosol] + miR-302A RISC [cytosol] [cytosol] => NOTCH4 mRNA:miR-302A RISC [cytosol] [cytosol]
   MicroRNA miR-302A, upregulated in melanoma, binds the 3'UTR of NOTCH4, resulting in inhibition of NOTCH4 mRNA translation.
77. TP53 binds promoters of MIR34 genes: TP53 Tetramer [nucleoplasm] [nucleoplasm] + MIR34 genes [nucleoplasm] [nucleoplasm] => TP53 Tetramer:MIR34 genes [nucleoplasm] [nucleoplasm]
   TP53 (p53) binds to the conserved p53 binding site located in the vicinity of the MIR34A transcription start (Chang et al. 2007, Raver-Shapira et al. 2007). TP53 also binds to conserved p53 binding sites in the promoter of clustered MIR34B and MIR34C genes, and the transcription of MIR34B and MIR34C microRNAs is directly positively regulated by p53 (He et al. 2007, Corney et al. 2007).
78. PRKCI phosphorylates ELF3: ATP [nucleoplasm] [nucleoplasm] + ELF3 [nucleoplasm] [nucleoplasm] => ADP [nucleoplasm] [nucleoplasm] + p-S68-ELF3 [nucleoplasm] [nucleoplasm]
   catalyst: PRKCI [nucleoplasm] [nucleoplasm]
   EC 2.7.11.13
   PRKCI (protein kinase C iota), activated in response to KRAS signaling, phosphorylates transcription factor ELF3 on serine residue S68. PRKCI-mediated phosphorylation of ELF3 promotes transcriptional activity of ELF3, probably by stimulating nuclear retention or import of ELF3 (Ali et al. 2016).
79. NOTCH1 coactivator complex binds NOTCH3 gene: NOTCH3 gene [nucleoplasm] [nucleoplasm] + NOTCH1 Coactivator Complex [nucleoplasm] [nucleoplasm] => NOTCH1 coactivator complex:NOTCH3 gene [nucleoplasm] [nucleoplasm]
   NOTCH1 and RBPJ (CSL), likely in the form of the NOTCH1 coactivator complex, bind to the RBPJ response elements in the second intron of the NOTCH3 gene (Ohashi et al. 2010).
80. E2F1/3:DP1/2 binds NOTCH1 promoter: E2F1/3:DP1/2 [nucleoplasm] [nucleoplasm] + NOTCH1 gene [nucleoplasm] [nucleoplasm] => E2F1/3:DP1/2:NOTCH1 Gene [nucleoplasm] [nucleoplasm]
   E2F1 and E2F3 are able to bind to the NOTCH1 promoter and activate NOTCH1 transcription (Viatour et al. 2011).
81. CCND1:CREBBP binds NOTCH1 promoter: NOTCH1 gene [nucleoplasm] [nucleoplasm] + CCND1:CREBBP [nucleoplasm] [nucleoplasm] => CCND1:CREBBP:NOTCH1 Gene [nucleoplasm] [nucleoplasm]
   CCND1 (cyclin D1) forms a complex with CREBBP and binds to the NOTCH1 promoter, stimulating NOTCH1 transcription. The involvement of CCND1 in transcriptional regulation of NOTCH1 was established in mouse retinas and the rat retinal precursor cell line R28 (Bienvenu et al. 2010).
82. SIRT6 deacetylates histones at NOTCH1 and NOTCH4 gene promoters: SIRT6:Nucleosome(H3K9ac):NOTCH1,NOTCH4 gene [nucleoplasm] [nucleoplasm] + NAD+ [nucleoplasm] [nucleoplasm] => 2'-O-acetyl-ADP-ribose [nucleoplasm] [nucleoplasm] + SIRT6:Nucleosome:NOTCH1,NOTCH4 gene [nucleoplasm] [nucleoplasm]
   catalyst: SIRT6:Nucleosome(H3K9ac):NOTCH1,NOTCH4 gene [nucleoplasm] [nucleoplasm]
   EC 3.5.1.98
   Based on studies in mice, SIRT6 deacetylates H3 histones on lysine residue 10 (removing the H3K9Ac epigenetic mark) at promoters of NOTCH1 and NOTCH4 genes (Liu et al. 2017).
83. NOTCH1 and NOTCH4 gene transcription is inhibited by SIRT6: NOTCH1 gene,NOTCH4 gene [nucleoplasm] [nucleoplasm] => NOTCH1 mRNA,NOTCH4 mRNA [cytosol] [cytosol]
   inhibitor: SIRT6:Nucleosome:NOTCH1,NOTCH4 gene [nucleoplasm] [nucleoplasm]
   Based on studies in mice, SIRT6-mediated deacetylation of lysine residue 10 of H3 histones (removal of H3K9Ac epigenetic mark) at promoters of NOTCH1 and NOTCH4 genes inhibits transcription of NOTCH1 and NOTCH4. SIRT6-mediated downregulation of NOTCH1 and NOTCH4 may protect podocytes, kidney cells involved in blood filtering, from injury. SIRT6 is downregulated in podocytes of patients with podocytopathies, such as proteinuric kidney disease, and SIRT6 levels correlate with glomerular filtration rate (Liu et al. 2017).
84. RUNX1 binds NOTCH4 gene: RUNX1 [nucleoplasm] [nucleoplasm] + NOTCH4 gene [nucleoplasm] [nucleoplasm] => RUNX1:NOTCH4 gene [nucleoplasm] [nucleoplasm]
   The transcription factor RUNX1 binds to runx response elements in intron 29 of the NOTCH4 gene (Li et al. 2018).
85. NOTCH4 gene transcription: NOTCH4 gene [nucleoplasm] [nucleoplasm] => NOTCH4 mRNA [cytosol] [cytosol]
   stimulator: JUN [nucleoplasm] [nucleoplasm]
   The NOTCH4 gene maps to the short arm of human chromosome 6. High levels of NOTCH4 transcript are detectable in adult heart. NOTCH4 mRNA is also found in lung and placenta, and at low levels in liver, skeletal muscle, kidney, pancreas, spleen, thymus, lymph nodes and bone marrow (Li et al. 1998).In vascular endothelium, NOTCH4 transcription is activated by c-JUN (AP-1) transcription factor. JUN, likely in complex with other transcription factors, binds AP-1 motif(s) in the NOTCH4 promoter and possibly within the first intron (Wu et al. 2005).
86. p53 positively regulates transcription of MIR34 microRNAs: MIR34 genes [nucleoplasm] [nucleoplasm] => miR-34 RISC [cytosol] [cytosol]
   stimulator: TP53 Tetramer:MIR34 genes [nucleoplasm] [nucleoplasm]
   Transcription of microRNA MIR34A is directly induced by the tumor suppressor p53, which binds to the conserved p53 binding site located in the vicinity of the MIR34A transcription start (Chang et al. 2007, Raver-Shapira et al. 2007). Genomic loss of the chromosomal band 1p36, harboring the MIR34A gene, is a frequent event in pancreatic cancer, and MIR34A is considered to act as a tumor suppressor. Conserved p53 binding sites were also mapped to the promoter of clustered MIR34B and MIR34C genes, and the transcription of MIR34B and MIR34C microRNAs was shown to be positively regulated by p53 (He et al. 2007, Corney et al. 2007). The steps involved in processing of pri-microRNA into pre-microRNA have been omitted in this event - please refer to the diagram of Regulatory RNA Pathways for detai
87. NOTCH2 gene transcription: NOTCH2 gene [nucleoplasm] [nucleoplasm] => NOTCH2 mRNA [cytosol] [cytosol]
   The NOTCH2 gene maps to human chromosome 1. NOTCH2 gene expression is differentially regulated during human B-cell development, with NOTCH2 transcripts appearing at late developmental stages. NOTCH2 mutations are a rare cause of Alagille syndrome. Alagille syndrome is a dominant multisystem disorder mainly characterized by hepatic bile duct abnormalities, and is predominantly caused by mutations in JAG1, a NOTCH2 ligand.
88. NOTCH4 mRNA translation controlled by miRNAs: NOTCH4 mRNA [cytosol] [cytosol] => Pre-NOTCH4 [endoplasmic reticulum membrane] [endoplasmic reticulum membrane]
   inhibitors: NOTCH4 mRNA:miR-181C RISC [cytosol] [cytosol], NOTCH4 mRNA:miR-302A RISC [cytosol] [cytosol]
   Translation of NOTCH4 mRNA is negatively regulated by miR-181c (Hashimoto et al. 2010) and miR-302A microRNAs (Costa et al. 2009). These miRNAs bind and cause degradation of NOTCH4 mRNA, resulting in decreased level of NOTCH4 protein product.
89. NOTCH3 mRNA translation controlled by miRNAs: NOTCH3 mRNA [cytosol] [cytosol] => Pre-NOTCH3 [endoplasmic reticulum membrane] [endoplasmic reticulum membrane]
   inhibitors: NOTCH3 mRNA:miR-206 RISC [cytosol] [cytosol], NOTCH3 mRNA:miR-150 RISC [cytosol] [cytosol]
   Translation of NOTCH3 mRNA is negatively regulated by miR-150 (Ghisi et al. 2011) and miR-206 microRNAs (Song et al. 2009). These miRNAs bind and cause degradation of NOTCH3 mRNA, resulting in decreased level of NOTCH3 protein product.
90. MIR34 microRNAs bind 3'UTR of NOTCH1 mRNA: NOTCH1 mRNA [cytosol] [cytosol] + miR-34 RISC [cytosol] [cytosol] => NOTCH1 mRNA:miR-34 RISC [cytosol] [cytosol]
   Translation of NOTCH1 mRNA is inhibited by MIR34 microRNAs (MIR34A, MIR34B and MIR34C), which bind to the 3'UTR of NOTCH1 mRNA. Expression of MIR34 microRNAs is directly regulated by the p53 (TP53) tumor suppressor gene (Chang et al. 2007, Raver-Shapira et al. 2007), and MIR34-mediated downregulation of NOTCH1 signaling is thought to negatively regulate cell survival, motility and maintenance of an undifferentiated state.
91. NOTCH3 gene transcription: NOTCH3 gene [nucleoplasm] [nucleoplasm] => NOTCH3 mRNA [cytosol] [cytosol]
   stimulators: NOTCH1 coactivator complex:NOTCH3 gene [nucleoplasm] [nucleoplasm], p-S68-ELF3:NOTCH3 gene [nucleoplasm] [nucleoplasm], NOTCH3 coactivator complex [nucleoplasm] [nucleoplasm]
   The NOTCH3 gene maps to human chromosome 19. NOTCH3 transcript is ubiquitously expressed in fetal and adult human tissues. Mutations in NOTCH3 are found in cerebral arteriopathy with subcortical infarcts and leukoencephalopathy (CADASIL), an autosomal dominant progressive disorder of small arterial vessels of the brain characterized by migraines, strokes, and white matter lesions, with the onset in early adulthood (Joutel et al. 1996).NOTCH3 gene transcription is stimulated by the NOTCH3 coactivator complex but it is not known whether this effect is direct, or indirect (Liu et al. 2009).NOTCH3 gene transcription is directly stimulated by the NOTCH1 coactivator complex and NOTCH1-mediated regulation of NOTCH3 is involved in differentiation of esophageal squamous cells (Ohashi et al. 2009).N
92. NOTCH1 mRNA translation controlled by miRNAs: NOTCH1 mRNA [cytosol] [cytosol] => Pre-NOTCH1 [endoplasmic reticulum membrane] [endoplasmic reticulum membrane]
   inhibitors: NOTCH1 mRNA:miR-200B/C RISC [cytosol] [cytosol], NOTCH1 mRNA:miR-34 RISC [cytosol] [cytosol], NOTCH1 mRNA:miR-449 RISC [cytosol] [cytosol]
   Translation of NOTCH1 mRNA is negatively regulated by microRNAs miR-200B and miR200C (Kong et al. 2010), miR-34 (Li et al. 2009, Ji et al. 2009) and miR-449 (Marcet et al. 2011). These miRNAs bind and cause degradation of NOTCH1 mRNA, resulting in decreased level of NOTCH1 protein product.
93. NOTCH2 mRNA translation controlled by miRNAs: NOTCH2 mRNA [cytosol] [cytosol] => Pre-NOTCH2 [endoplasmic reticulum membrane] [endoplasmic reticulum membrane]
   inhibitor: NOTCH2 mRNA:miR-34 RISC [cytosol] [cytosol]
   Translation of NOTCH2 mRNA is negatively regulated by miR-34 microRNAs (Li et al. 2009). miR-34 miRNAs bind and cause degradation of NOTCH2 mRNA, resulting in decreased level of NOTCH2 protein product.
94. Fucosylation of Pre-NOTCH by POFUT1: 70 GDP-Fuc [endoplasmic reticulum lumen] [endoplasmic reticulum lumen] + Pre-NOTCH [endoplasmic reticulum membrane] [endoplasmic reticulum membrane] => 70 GDP [endoplasmic reticulum lumen] [endoplasmic reticulum lumen] + Fuc-Pre-NOTCH [endoplasmic reticulum membrane] [endoplasmic reticulum membrane]
   catalyst: POFUT1 [endoplasmic reticulum membrane] [endoplasmic reticulum membrane]
   EC 2.4.1.221
   In the endoplasmic reticulum, NOTCH receptor precursors are fucosylated on conserved serine and threonine residues in their EGF repeats. The consensus fucosylation site sequence is C2-X(4-5)-S/T-C3, where C2 and C3 are the second and third cysteine residue within the EGF repeat, and X(4-5) is four to five amino acid residues of any type. Only those fucosylation sites that are conserved between human, mouse and rat NOTCH isoforms are annotated. Two additional potential fucosylation sites exist in human NOTCH1, on threonine 194 and threonine 1321, but since they are not conserved between all three species, they are not shown. Fucosylation is performed by the endoplasmic reticulum resident O-fucosyl transferase (POFUT1). Fucosylation by POFUT1 is considered to be essential for NOTCH folding/p
95. Glucosylation of Pre-NOTCH by POGLUT1: Fuc-Pre-NOTCH [endoplasmic reticulum membrane] [endoplasmic reticulum membrane] + 53 UDP-Glc [endoplasmic reticulum lumen] [endoplasmic reticulum lumen] => Glc,Fuc-Pre-NOTCH [endoplasmic reticulum membrane] [endoplasmic reticulum membrane] + 53 UDP [endoplasmic reticulum lumen] [endoplasmic reticulum lumen]
   catalyst: POGLUT1 [endoplasmic reticulum lumen] [endoplasmic reticulum lumen]
   In addition to fucosylation of NOTCH receptor precursors, glucosylation represents another crucial NOTCH processing reaction, required for full receptor function. Endoplasmic reticulum O-glucosyl transferase, POGLUT1, adds a glucosyl group to conserved serine residues within the EGF repeats of NOTCH. The consensus sequence of POGLUT1 glucosylation sites is C1-X-S-X-P-C2, where C1 and C2 are the first and second cysteine residue in the EGF repeat, respectively, while X represents any amino acid. Only those glucosylation sites that are conserved between human, mouse and rat isoforms are shown. In human NOTCH1, the consensus glucosylation site on serine at position 951 was not annotated since it is not conserved in rat NOTCH1. In human NOTCH4, glucosylation at serine 398 was not annotated bec
96. Gamma-secretase cleaves YBX1:NOTCH3: YBX1:NOTCH3 [plasma membrane] [plasma membrane] => NICD3 [cytosol] [cytosol]
   catalyst: gamma-secretase complex [plasma membrane] [plasma membrane]
   EC 3.4.23
   Binding of NOTCH3 to YBX1 (YB-1) triggers cleavage of NOTCH3 by the gamma-secretase complex. The exact steps of YBX1-mediated NOTCH3 activation are not known. The gamma-secretase complex releases NOTCH3 intracellular domain (NICD3), leading to activation of NOTCH3 target genes downstream of YBX1 (Rauen et al. 2009).
97. NOTCH3 binds YBX1: NOTCH3 [plasma membrane] [plasma membrane] + YBX1 [extracellular region] [extracellular region] => YBX1:NOTCH3 [plasma membrane] [plasma membrane]
   YBX1 (YB-1) binds to EGF repeats in the extracellular domain of NOTCH3 (Rauen et al. 2009). While YBX1 is extensively studied as a protein involved in mRNA processing, it is also secreted by mesangial cells and monocytes during inflammation and can act as an extracellular mitogen (Frye et al. 2009).
98. Ubiquitination of DLL/JAG ligands upon binding to NOTCH3: 3 Ub [cytosol] [cytosol] + DLL/JAG:NOTCH3 [plasma membrane] [plasma membrane] => Ub-DLL/JAG:NOTCH3 [plasma membrane] [plasma membrane]
   catalyst: MIB/NEURL [cytosol] [cytosol]
   EC 6.3.2.19
   Based on an analogy with NOTCH1 and NOTCH2, and on studies of Drosophila Notch, NOTCH ligands DLL1, DLL4, JAG1 and JAG2 are assumed to undergo ubiquitination and endocytosis after binding to NOTCH3 in trans. Ubiquitination of DLL/JAG ligands in mammals is performed by orthologues of Drosophila Mindbomb, MIB1, possibly MIB2, and possibly orthologues of Drosophila Neuralized, NEURL and NEURL1B.
99. NOTCH3 binds activated EGFR: NICD3 [cytosol] [cytosol] + EGF:p-6Y-EGFR dimer [plasma membrane] [plasma membrane] => EGF:p-6Y-EGFR dimer:NICD3 [plasma membrane] [plasma membrane]
   The intracellular domain of NOTCH3 (NICD3) co-immunoprecipitates with ligand activated, autophosphorylated EGFR. Binding of NOTCH3 to EGFR is inhibited by erlotinib treatment, which prevents EGFR activation (Arasada et al. 2014).
100. EGFR phosphorylates NOTCH3: ATP [cytosol] [cytosol] + EGF:p-6Y-EGFR dimer:NICD3 [plasma membrane] [plasma membrane] => p-Y-NICD3 [cytosol] [cytosol] + ADP [cytosol] [cytosol] + EGF:p-6Y-EGFR dimer [plasma membrane] [plasma membrane]
   catalyst: EGF:p-6Y-EGFR dimer:NICD3 [plasma membrane] [plasma membrane]
   EC 2.7.10
   EGFR phosphorylates intracellular domain of NOTCH3 (NICD3) on an unknown tyrosine residue. EGFR signaling inhibits NICD3-mediated transcription. It is not known whether EGFR-mediated phosphorylation of NICD3 affects NICD3 nuclear translocation or the formation of the NOTCH3 coactivator complex. Erlotinib treatment, which inhibits EGFR activation, results in increased NOTCH3 signaling and induction of stem-like phenotype in treated cells (Arasada et al. 2014).
101. NOTCH3 binds JAG2: NOTCH3 [plasma membrane] [plasma membrane] + JAG2 [plasma membrane] [plasma membrane] => JAG2:NOTCH3 [plasma membrane] [plasma membrane]
   Based on a study with mouse NOTCH3 and presumably mouse JAG2 (Jagged2), JAG2 ligand binds to NOTCH3 receptor (Shimizu et al. 2000).
102. NOTCH3 binds DLL4: NOTCH3 [plasma membrane] [plasma membrane] + DLL4 [plasma membrane] [plasma membrane] => DLL4:NOTCH3 [plasma membrane] [plasma membrane]
   Binding of NOTCH3 receptor to DLL4 ligand has not been directly demonstrated. DLL4 and NOTCH3 are expressed on neighboring cells in retina (Claxton and Fruttiger 2004) and in endothelium/blood (Indraccolo et al. 2009), and DLL4 significantly and specifically increases NOTCH3 signaling (Indraccolo et al. 2009).
103. NOTCH3-ligand complex is cleaved to produce NEXT3: Ub-DLL/JAG:NOTCH3 [plasma membrane] [plasma membrane] => Ub-DLL/JAG:NOTCH3(40-1628) [plasma membrane] [plasma membrane] + NEXT3 [plasma membrane] [plasma membrane]
   catalyst: ADAM10:Zn2+ [plasma membrane] [plasma membrane]
   Ligand binding induces a conformational change in NOTCH3, probably through mechanical pulling of NOTCH3 triggered by endocytosis of the receptor-attached ubiquitinated ligand. This conformational change exposes the S2 site in the extracellular region of NOTCH3 and triggers cleavage of NOTCH3 by ADAM10 metalloprotease, generating the membrane-anchored NOTCH3 fragment NEXT3 (Groot et al. 2014). The extracellular NOTCH3 portion remains attached to the ligand presented on the plasma membrane of a neighboring cell.
104. NOTCH3 binds JAG1: NOTCH3 [plasma membrane] [plasma membrane] + JAG1 [plasma membrane] [plasma membrane] => JAG1:NOTCH3 [plasma membrane] [plasma membrane]
   Based on a study with mouse proteins, NOTCH3 receptor binds to JAG1 (Jagged1) ligand (Shimizu et al. 1999).
105. NICD3 traffics to the nucleus: NICD3 [cytosol] [cytosol] => NICD3 [nucleoplasm] [nucleoplasm]
   Based on an analogy with Drosophila Notch and its intracellular cleavage product NICD, it is believed that the cytosolic NICD3 translocates to the nucleus (Lecourtois and Schweisguth 1998, Struhl and Adachi 1998).
106. NICD3 binds to TACC3: NICD3 [cytosol] [cytosol] + TACC3 [cytosol] [cytosol] => NICD3:TACC3 [cytosol] [cytosol]
   Based on studies in mice, the intracellular domain of NOTCH3, NICD3, binds to transforming acidic coiled-coil protein-3 (TACC3). The interaction involves the ankyrin repeats of NOTCH3. The two proteins co-localize in the cytosol and possibly in the nucleus. TACC3 is implicated as a negative regulator of NOTCH signaling and may compete with NOTCH binding to RPBJ (Bargo et al. 2010).
107. NEXT3 is cleaved to produce NICD3: NEXT3 [plasma membrane] [plasma membrane] => NICD3 [cytosol] [cytosol] + NOTCH3(1629-1661) [plasma membrane] [plasma membrane]
   catalyst: gamma-secretase complex [plasma membrane] [plasma membrane]
   EC 3.4.23
   NEXT3 fragment of NOTCH3 is further cleaved at the S3 site by the gamma-secretase complex, containing either PSEN1 (presenilin-1) or PSEN2 (presenilin-2) as the catalytic subunit, which releases the intracellular domain NICD3 into the cytosol (Groot et al. 2014).
108. NOTCH3 binds WWP2: WWP2 [cytosol] [cytosol] + NEXT3,NICD3 [cytosol] [cytosol] => NEXT3,NICD3:WWP2 [cytosol] [cytosol]
   WWP2, an E3 ubiquitin ligase, can interact with NOTCH3 cleavage products NEXT3 and NICD3 in the cytosol. The interaction involves the PPPY motif in the PEST domain of NOTCH3 (Jung et al. 2014).
109. WWP2 ubiquitinates NOTCH3: Ub [cytosol] [cytosol] + NEXT3,NICD3:WWP2 [cytosol] [cytosol] => Ub-NEXT3,Ub-NICD3:WWP2 [cytosol] [cytosol]
   catalyst: NEXT3,NICD3:WWP2 [cytosol] [cytosol]
   WWP2, an E3 ubiquitin ligase, ubiquitinates NOTCH3 cleavage fragments NEXT3 and NICD3 in the cytosol, targeting them for lysosome-mediated degradation. WWP2 thus negatively regulates NOTCH3 signaling. WWP2 is a putative tumor suppressor whose deletions have been reported in the majority of ovarian carcinomas (Jung et al. 2014).
110. NOTCH3 binds DLL1: NOTCH3 [plasma membrane] [plasma membrane] + DLL1 [plasma membrane] [plasma membrane] => DLL1:NOTCH3 [plasma membrane] [plasma membrane]
   Based on a study with mouse proteins, NOTCH3 receptor binds to DLL1 ligand (Shimizu et al. 2000). The interaction of DLL1 and NOTCH3 is implicated in functional differentiation of activated CD4+ T lymphocytes into type 1 helper T cells (Th1) (Maekawa et al. 2003). The effect of Fringe-mediated modification of NOTCH3 on its interaction with DLL1 is poorly studied (Hou et al. 2012).
111. NOTCH3 coactivator complex binds WWC1 (Kibra) gene promoter: WWC1 gene [nucleoplasm] [nucleoplasm] + NOTCH3 coactivator complex [nucleoplasm] [nucleoplasm] => NOTCH3 coactivator complex:WWC1 gene [nucleoplasm] [nucleoplasm]
   The WWC1 (Kibra) gene promoter region contains two RBPJ-binding sites, one on the sense strand and one on the antisense strand. The NOTCH3 coactivator complex binds to the RBPJ-binding site on the antisense strand (Zhang et al. 2016).
112. NOTCH1,NOTCH3 coactivator complex binds PLXND1 gene promoter: PLXND1 gene [nucleoplasm] [nucleoplasm] + NOTCH1,NOTCH3 coactivator complexes [nucleoplasm] [nucleoplasm] => NOTCH1,NOTCH3 coactivator complex:PLXND1 gene [nucleoplasm] [nucleoplasm]
   PLXND1 gene promoter possesses an RBPJ-binding site which is necessary for NOTCH1 and NOTCH3-mediated induction of PLXND1 transcription. It is therefore concluded that NOTCH1 and NOTCH3 co-activator complexes directly bind to the PLXND1 gene promoter (Rehman et al. 2016).